VAPB
Type: protein
Organism: Homo sapiens
Identifier: O95292
Protein name: Vesicle-associated membrane protein-associated protein B/C

Curated causal relations that act on it:
- KCNB1 (Potassium voltage-gated channel subfamily B member 1) up-regulates the quantity of VAPB by relocalization.
  Evidence (PMID 29941597; Homo sapiens, HEK-293 cell): Confirmation that Kv2.1 and -2.2 bind VAPA and VAPB employed colocalization/redistribution, siRNA knockdown, and Förster resonance energy transfer (FRET)-based assays. As Kv2.1 accumulates on the surface it begins to bind ER VAPs and form the large and stable membrane junctions.
- KCNB2 (Potassium voltage-gated channel subfamily B member 2) up-regulates the quantity of VAPB by relocalization.
  Evidence (PMID 29941597; Homo sapiens, HEK-293 cell): Confirmation that Kv2.1 and -2.2 bind VAPA and VAPB employed colocalization/redistribution, siRNA knockdown, and Förster resonance energy transfer (FRET)-based assays. As Kv2.1 accumulates on the surface it begins to bind ER VAPs and form the large and stable membrane junctions.